Organism: Escherichia coli K-12 MG1655
EC: 4.1.1.8
General function: Involved in oxalyl-CoA decarboxylase activity
Specific function: Oxalyl-CoA = formyl-CoA + CO(2)

Reactions
Oxalyl-CoA => Formyl-CoA + Carbon dioxide (PMID 22102590)

Metabolites
Carbon dioxide; Formyl-CoA; Hydrogen ion; Oxalyl-CoA

Gene Ontology
Function: binding; carbon-carbon lyase activity; carboxy-lyase activity; catalytic activity; cation binding; ion binding; lyase activity; magnesium ion binding; metal ion binding; oxalyl-CoA decarboxylase activity; thiamin pyrophosphate binding; vitamin binding
Process: carboxylic acid metabolic process; cellular metabolic process; dicarboxylic acid metabolic process; metabolic process; organic acid metabolic process; oxalate catabolic process; oxalate metabolic process; oxoacid metabolic process

References
PMID 9278503, PMID 16738553, PMID 9205837

Protein: Probable oxalyl-CoA decarboxylase (oxc, b2373, UniProt P0AFI0)